ATP6V1B1 (Homo sapiens): relations recorded in Recon X
The pairs below are inferred automatically from reactions and complexes. Any citations are for those, not for the pair itself.

ATP6V1B1 catalyses a step that follows the step catalysed by ABTB2 [PMID 1657986, 10224039, 12054464, 12628346]; AQP8 [PMID 10224039, 12628346, 15749715]; CA1 [PMID 120192, 234739, 1554744, 2169869, 3080418, 4994926 and 21 more]; CA12 [PMID 7574487, 10224039, 11101628, 11172051, 11676494, 12628346 and 1 more]; CA13 [PMID 120192, 234739, 1554744, 2169869, 3080418, 4994926 and 21 more]; CA2 [PMID 120192, 234739, 1554744, 2169869, 3080418, 4994926 and 21 more]; CA3 [PMID 120192, 234739, 1554744, 2169869, 3080418, 4994926 and 21 more]; CA4 [PMID 7574487, 10224039, 11101628, 11172051, 11676494, 12628346 and 1 more]; CA7 [PMID 120192, 234739, 1554744, 2169869, 3080418, 4994926 and 21 more]; CA9 [PMID 7574487, 10224039, 11101628, 11172051, 11676494, 12628346 and 1 more]; CAT [PMID 1657986, 10224039, 12054464, 12628346]; ITPA [PMID 10224039, 10727395, 12628346]; NME1 [PMID 10224039, 12628346]; NME1-NME2 [PMID 10224039, 12628346]; NME2 [PMID 10224039, 12628346]; NME3 [PMID 10224039, 12628346]; NME4 [PMID 10224039, 12628346]; NME5 [PMID 10224039, 12628346]; NME6 [PMID 10224039, 12628346]; NME7 [PMID 10224039, 12628346]; NUDT2 [PMID 7767787, 9479504, 10224039, 12628346]; PKLR [PMID 1896471, 2040271, 3126495, 10224039, 11960989, 12628346 and 5 more]; PKM [PMID 1896471, 2040271, 3126495, 10224039, 11960989, 12628346 and 5 more]; SGPL1 [PMID 1459, 8132483, 10224039, 12628346, 14598172, 18406340]; SLC25A19 [PMID 10224039, 11226231, 12628346].
ATP6V1B1 catalyses a step that follows the step catalysed by SLC25A4 [PMID 2648994, 5840415, 5857365, 9587671, 10224039, 11809823 and 4 more]; SLC5A1 [PMID 2490366, 8063771, 10224039, 11024018, 11034615, 12628346 and 1 more]; TMEM54 [PMID 10224039, 12628346].
ATP6V1B1 catalyses a step that precedes the step catalysed by AK1 [PMID 40615, 10224039, 11912132, 12628346, 17662945]; AK5 [PMID 9434148, 10224039, 12628346]; AK7 [PMID 10224039, 12628346]; GUK1 [PMID 177353, 211390, 6248551, 8663313, 10224039, 12628346 and 1 more]; MTAP [PMID 2543672, 3091600, 6785752, 10224039, 12628346, 16000004 and 2 more]; NME1 [PMID 10224039, 12628346]; NME1-NME2 [PMID 10224039, 12628346]; NME2 [PMID 10224039, 12628346]; NME3 [PMID 10224039, 12628346]; NME4 [PMID 10224039, 12628346]; NME5 [PMID 10224039, 12628346]; NME6 [PMID 10224039, 12628346]; NME7 [PMID 10224039, 12628346]; PKLR [PMID 1896471, 2040271, 3126495, 10224039, 11960989, 12628346 and 5 more]; PKM [PMID 1896471, 2040271, 3126495, 10224039, 11960989, 12628346 and 5 more]; PYGB [PMID 2667896, 3346228, 10224039, 10949035, 12628346, 17662945]; PYGL [PMID 2667896, 3346228, 10224039, 10949035, 12628346, 17662945]; PYGM [PMID 2667896, 3346228, 10224039, 10949035, 12628346, 17662945]; RRM1 [PMID 10224039, 12628346, 14729598]; RRM2 [PMID 10224039, 12628346, 14729598]; SGPL1 [PMID 1459, 8132483, 10224039, 12628346, 14598172, 18406340]; SLC25A4 [PMID 2648994, 5840415, 5857365, 9587671, 10224039, 11809823 and 4 more]; TMEM54 [PMID 10224039, 12628346].
ATP6V1B1 controls consumption of ATP(4-) [PMID 10224039, 12628346, 17662945]; water [PMID 10224039, 12628346, 17662945].
ATP6V1B1 controls production of ADP [PMID 10224039, 12628346]; hydrogenphosphate [PMID 10224039, 12628346, 17662945]; proton [PMID 10224039, 12628346].
ATP6V1B1 is in a complex with ATP6V1A; ATP6V1C1; ATP6V1C2; ATP6V1D; ATP6V1E1; ATP6V1E2; ATP6V1F; ATP6V1G1; ATP6V1G2; ATP6V1G3; ATP6V1H.